# PORTION_OF_VASCULAR_TISSUE

Organism: Arabidopsis thaliana
Source: PlantGSEA

PO:0009015 portion of vascular tissue

Genes (140):
- ACT12 (actin-12)
- AGB1 (GTP binding protein beta 1)
- AGO10 (Stabilizer of iron transporter SufD / Polynucleotidyl transferase)
- AGO6 (Argonaute family protein)
- AGP31 (arabinogalactan protein 31)
- AHP4 (HPT phosphotransmitter 4)
- ARAD1 (Exostosin family protein)
- ARF19 (auxin response factor 19)
- ARF2 (auxin response factor 2)
- ARK3 (armadillo repeat kinesin 3)
- AT1G27030 (uncharacterized protein)
- AT1G52000 (Mannose-binding lectin superfamily protein)
- AT1G57590 (Pectinacetylesterase family protein)
- AT1G65690 (Late embryogenesis abundant (LEA) hydroxyproline-rich glycoprotein family)
- AT1G80130 (Tetratricopeptide repeat (TPR)-like superfamily protein)
- AT2G33260 (Tryptophan/tyrosine permease)
- AT2G37870 (Bifunctional inhibitor/lipid-transfer protein/seed storage 2S albumin superfamily protein)
- AT3G02480 (Late embryogenesis abundant protein (LEA) family protein)
- AT3G25290 (Auxin-responsive family protein)
- AT3G53980 (Bifunctional inhibitor/lipid-transfer protein/seed storage 2S albumin superfamily protein)
- AT4G00670 (Remorin family protein)
- AT4G14090 (UDP-Glycosyltransferase superfamily protein)
- AT4G14270 (polyadenylate-binding protein interacting protein)
- AT5G11080 (Ubiquitin-like superfamily protein)
- AT5G37970 (S-adenosyl-L-methionine-dependent methyltransferase superfamily protein)
- ATCAD4 (GroES-like zinc-binding alcohol dehydrogenase family protein)
- ATHB-15 (Homeobox-leucine zipper family protein / lipid-binding START domain-containing protein)
- ATSAC1 (Phosphoinositide phosphatase family protein)
- BAM4 (beta-amylase 4)
- BCAT-2 (branched-chain amino acid transaminase 2)
- BETA-VPE (beta vacuolar processing enzyme)
- BGL2 (beta-1,3-glucanase 2)
- bHLH39 (basic helix-loop-helix (bHLH) DNA-binding superfamily protein)
- CAD1 (cinnamyl-alcohol dehydrogenase)
- CAD5 (cinnamyl alcohol dehydrogenase 5)
- CAD6 (cinnamyl alcohol dehydrogenase 6)
- CAD9 (cinnamyl alcohol dehydrogenase 9)
- CALS5 (callose synthase 5)
- CAX1 (cation exchanger 1)
- CBL1 (calcineurin B-like protein 1)
- CDC48 (cell division cycle 48)
- CDF1
- CEG (F-box and associated interaction domains-containing protein)
- CHI (chitinase)
- CIPK1 (CBL-interacting protein kinase 1)
- COR15A (cold-regulated 15a)
- CRN (Protein kinase superfamily protein)
- CT-BMY (chloroplast beta-amylase)
- CYCA2;3 (CYCLIN A2;3)
- CYL1 (alpha-N-acetylglucosaminidase family / NAGLU family)
- CYTC-2 (cytochrome c-2)
- DAZ2 (C2H2-like zinc finger protein)
- DCAF1 (DDB1-CUL4 associated factor 1)
- DEL1 (DP-E2F-like 1)
- ECA3 (endoplasmic reticulum-type calcium-transporting ATPase 3)
- ELI3-1 (cinnamyl alcohol dehydrogenase 7)
- ELI3-2 (cinnamyl alcohol dehydrogenase 8)
- ERD14 (Dehydrin family protein)
- ERF1-1 (eukaryotic release factor 1-1)
- EXLB1 (expansin-like B1)
- FBP7 (F-box protein 7)
- FES1 (Zinc finger C-x8-C-x5-C-x3-H type family protein)
- FKD1 (FORKED 1)
- GG1 (Ggamma-subunit 1)
- GGT1 (glutamate:glyoxylate aminotransferase)
- GPT2 (glucose-6-phosphate/phosphate translocator 2)
- GSTF12 (glutathione S-transferase phi 12)
- HAI2 (highly ABA-induced PP2C protein 2)
- HB-7
- HB-8 (homeobox-leucine zipper protein ATHB-8)
- HB21 (homeobox protein 21)
- HIS1-3 (histone H1-3)
- HVT1 (helicase in vascular tissue and tapetum)
- IDL2 (inflorescence deficient in abscission (IDA)-like 2)
- IDL3 (inflorescence deficient in abscission (IDA)-like 3)
- IDL4 (inflorescence deficient in abscission (IDA)-like 4)
- IDL5 (inflorescence deficient in abscission (IDA)-like 5)
- IQD1 (IQ-domain 1)
- ITN1 (Ankyrin repeat family protein)
- JAL23 (jacalin-related lectin 23)
- KCO1 (Outward rectifying potassium channel protein)
- KCO3 (Ca2+ activated outward rectifying K+ channel 3)
- KCO5 (Ca2+ activated outward rectifying K+ channel 5)
- LTI30 (dehydrin family protein)
- LTP3 (lipid transfer protein 3)
- LTP4 (lipid transfer protein 4)
- MAX2 (RNI-like superfamily protein)
- MBP1 (myrosinase-binding protein 1)
- MCA1 (PLAC8 family protein)
- MCA2 (PLAC8 family protein)
- MIR160a (ncRNA)
- MKK3 (mitogen-activated protein kinase kinase 3)
- MTPA2 (metal tolerance protein A2)
- MYB51 (myb domain protein 51)
- MYB87 (myb domain protein 87)
- NATA1 (Acyl-CoA N-acyltransferases (NAT) superfamily protein)
- NF-YA10 (nuclear factor Y, subunit A10)
- NPH4 (Transcriptional factor B3 family protein / auxin-responsive factor AUX/IAA-like protein)
- NSI (nuclear shuttle interacting)
- NST1 (NAC (No Apical Meristem) domain transcriptional regulator superfamily protein)
- NTL8 (NTM1-like 8)
- NUDT24 (nudix hydrolase homolog 24)
- OASA1 (O-acetylserine (thiol) lyase (OAS-TL) isoform A1)
- PAP17 (purple acid phosphatase 17)
- PER64 (Peroxidase superfamily protein)
- PHB (Homeobox-leucine zipper family protein / lipid-binding START domain-containing protein)
- PHO2 (phosphate 2)
- PHV (Homeobox-leucine zipper family protein / lipid-binding START domain-containing protein)
- PID (Protein kinase superfamily protein)
- PLA2-BETA (phospholipase A2-beta)
- PLDP2 (phospholipase D P2)
- PMT5 (polyol/monosaccharide transporter 5)
- PNP-A (plant natriuretic peptide A)
- PYD4 (PYRIMIDINE 4)
- QQT1 (P-loop containing nucleoside triphosphate hydrolases superfamily protein)
- RBK1 (ROP binding protein kinases 1)
- RBL (Noc2p family)
- REV (Homeobox-leucine zipper family protein / lipid-binding START domain-containing protein)
- ROXY1 (Thioredoxin superfamily protein)
- RTE1 (protein REVERSION-TO-ETHYLENE SENSITIVITY-like protein (DUF778))
- SCP2 (sterol carrier protein 2)
- SIM (cyclin-dependent protein kinase inhibitor)
- SIP1;2 (Aquaporin-like superfamily protein)
- SIP1A (small and basic intrinsic protein 1A)
- SIP2;1 (small and basic intrinsic protein 2;1)
- sks16 (SKU5 similar 16)
- SPL9 (squamosa promoter binding protein-like 9)
- SVL1 (SHV3-like 1)
- TCH2 (EF hand calcium-binding protein family)
- TCP14 (TEOSINTE BRANCHED, cycloidea and PCF (TCP) 14)
- TMAC2 (AFP2 (ABI five-binding protein 2) family protein)
- TPST (tyrosylprotein sulfotransferase)
- TRO (TRAUCO)
- TSD2 (S-adenosyl-L-methionine-dependent methyltransferases superfamily protein)
- TUB8 (tubulin beta 8)
- UBC4 (ubiquitin conjugating enzyme 4)
- VLN1 (villin-like 1)
- YUC4 (Flavin-binding monooxygenase family protein)
- ZEU1 (P-loop containing nucleoside triphosphate hydrolases superfamily protein)
- ZIP4

Collection: other
